Candidate Homo sapiens genes, from OCR of the figure and alias matching: SMO, DYRK1A, DYRK1B, FLT3, MTOR, BRD4

Caption: Non-canonical control of GLI activity by oncogenic mechanisms involving kinases, and epigenetic modulators. Rationale-based small-molecule targeting of these GLI regulatory signals with clinically approved/suitable drugs alone or in combination with HH pathway inhibitors such as direct GLI antagonists may generate efficient therapeutic effects. HPI-1: Hedgehog Pathway Inhibitor-1 acting at the level of GLI proteins [], GANT61: direct GLI antagonist 61 [], Glab B: glabrescione B (direct GLI inhibitor interfering with DNA binding) [], HDACi: HDAC inhibitors
Paper: Acute myeloid leukemia – strategies and challenges for targeting oncogenic Hedgehog/GLI signaling. Fritz Aberger, et al. Cell Commun Signal. 2017;15:8. PMC5267446, F3
Pathway figure: Acute myeloid leukemia and oncogenic Hedgehog/GLI signaling.
